DPB4 (SGD:S000002528)
GO-CAM causal activity model. Organism: Saccharomyces cerevisiae S288C.

Annotated activities:
- DPB4 has chromatin DNA binding [direct assay: PMID 17491017]
- DPB4 acts in chromatin remodeling [direct assay: PMID 19595716]
- DPB4 acts in error-prone translesion synthesis [direct assay: PMID 19776424]
- DPB4 acts in leading strand elongation [genetic interaction: PMID 21124948]
- DPB4 acts in DNA-templated DNA replication [direct assay: PMID 16369485]
- DPB4 has nucleosomal DNA binding [direct assay: PMID 19595716]
Other statements:
- DPB4 (contributes to DNA polymerase processivity factor activity) [genetic interaction: PMID 21124948]
- DPB4 (contributes to double-stranded DNA binding) [direct assay: PMID 14622139]
- DPB4 (contributes to single-stranded DNA 3'-5' DNA exonuclease activity) [genetic interaction: PMID 21124948]
- DPB4 (contributes to single-stranded DNA binding) [direct assay: PMID 14622139]
- DPB4 (part of CHRAC) [direct assay: PMID 15024052]
- DPB4 (part of epsilon DNA polymerase complex) [direct assay: PMID 12571237]